Cardinal-NLRP2 inflammasome
Homo sapiens, CORUM

Synonyms: NALP2 inflammasome; CARD8-NLRP2-PYCARD-CASP1 complex
Functions: pattern recognition receptor signaling pathway; defense response; positive regulation of interleukin-1 beta production; innate immune response; positive regulation of inflammatory response; canonical inflammasome complex; cytokine precursor processing
Cell line: THP-1 cell
Purification: anti tag coimmunoprecipitation
Reference: PMID 15030775

Subunits (4):
- CARD8 (caspase recruitment domain family member 8): Caspase recruitment domain-containing protein 8
- CASP1 (caspase 1): Caspase-1
- NLRP2 (NLR family pyrin domain containing 2): NACHT, LRR and PYD domains-containing protein 2
- PYCARD (PYD and CARD domain containing): Apoptosis-associated speck-like protein containing a CARD
